# Ketamine
KEGG drug group DG00796

Class
- Neuropsychiatric agent
- DG02030  Anesthetics
- DG02027  General anesthetics
- DG01498  NMDA receptor antagonist

Members
- D08098  Ketamine (INN)
- D00711  Ketamine hydrochloride (JP18/USP)  <JP/US>

Comment
- ATC code: N01AX03
